TADA2A (transcriptional adaptor 2A)
Homo sapiens, CollecTRI

Content: signed transcription factor to target gene interactions collected from curated and text-mined resources

Targets with no sign in the literature, counted as activated by default (8):
- CFAP20 (cilia and flagella associated protein 20): ExTRI; PMID 9792714
- FGFR1 (fibroblast growth factor receptor 1): ExTRI; PMID 19279142
- KAT2B (lysine acetyltransferase 2B): ExTRI; PMID 8943299
- KRT9 (keratin 9): ExTRI; PMID 19279142
- PSMD4 (proteasome 26S subunit ubiquitin receptor, non-ATPase 4): ExTRI; PMID 9792714
- TADA3 (transcriptional adaptor 3): ExTRI; PMID 18059173
- TAF6 (TATA-box binding protein associated factor 6): ExTRI; PMID 9792714
- TAF9 (TATA-box binding protein associated factor 9): ExTRI; PMID 9792714
